Organism: Homo sapiens
Source: CellChatDB v2

Ligand -> receptor pairs (+ joins subunits):
1. EGF -> EGFR (secreted signaling; KEGG: hsa04012)
2. EGF -> EGFR+ERBB2 (secreted signaling; KEGG: hsa04012)
3. TGFA -> EGFR (secreted signaling; KEGG: hsa04012)
4. TGFA -> EGFR+ERBB2 (secreted signaling; KEGG: hsa04012)
5. AREG -> EGFR (secreted signaling; KEGG: hsa04012)
6. AREG -> EGFR+ERBB2 (secreted signaling; KEGG: hsa04012)
7. BTC -> EGFR (secreted signaling; KEGG: hsa04012)
8. BTC -> EGFR+ERBB2 (secreted signaling; KEGG: hsa04012)
9. BTC -> ERBB4 (secreted signaling; KEGG: hsa04012)
10. BTC -> ERBB2+ERBB4 (secreted signaling; KEGG: hsa04012)
11. HBEGF -> EGFR (secreted signaling; KEGG: hsa04012)
12. HBEGF -> EGFR+ERBB2 (secreted signaling; KEGG: hsa04012)
13. HBEGF -> ERBB4 (secreted signaling; KEGG: hsa04012)
14. HBEGF -> ERBB2+ERBB4 (secreted signaling; KEGG: hsa04012)
15. EREG -> EGFR (secreted signaling; KEGG: hsa04012)
16. EREG -> EGFR+ERBB2 (secreted signaling; KEGG: hsa04012)
17. EREG -> ERBB4 (secreted signaling; KEGG: hsa04012)
18. EREG -> ERBB2+ERBB4 (secreted signaling; KEGG: hsa04012)

Ligand-side genes: AREG (Amphiregulin); BTC (Probetacellulin); EGF (Pro-epidermal growth factor); EREG (Proepiregulin); HBEGF (Proheparin-binding EGF-like growth factor); TGFA (Protransforming growth factor alpha)
Receptor genes: EGFR (Epidermal growth factor receptor); ERBB2 (Receptor tyrosine-protein kinase erbB-2); ERBB4 (Receptor tyrosine-protein kinase erbB-4)

Signalling family: EGF signalling